Pathway: Carbohydrate degradation
Organism: Bacillus mycoides (strain KBAB4) (Bacillus weihenstephanensis)

Class: Carbohydrate degradation

Member: 5-deoxyribose 1-phosphate isomerase, gene drdI (BcerKBAB4_0327), UniProt A9VRK3, EC 5.3.1.-
  5-deoxy-alpha-D-ribose 1-phosphate => 5-deoxy-D-ribulose 1-phosphate [RHEA:61296]
  Evidence for the pathway: by sequence model
